A mathematical model (Mammalia)

Compartments: metallothionein; liver ; kidney ; feces ; urine ; gut ; lung ; blood plasma ; red blood cells ; Rest of the body 

Species
- amount of chemical in gut [gut]: symbol AGut; initial 0
- amount of chemical in liver [liver]: symbol ALiver; initial 0
- amount of chemical in kidney [kidney]: symbol AKidney; initial 0
- Amount in lungs [lung]: symbol ALung; initial 0
- Amount in urine [urine]: symbol AUrine; initial 0
- Amount in feces [feces]: symbol AFeces; initial 0
- amount of chemical in plasma [blood plasma]: symbol APlasma; initial 0
- Amount in red blood cells [red blood cells]: symbol ARBC; initial 0
- Amount in metallothionein [metallothionein]: symbol AMetallothionein; initial 0
- Rest of the body [Rest of the body]: symbol AOthers; initial 0

Reactions
1. _J0: amount of chemical in gut [gut] <=> amount of chemical in plasma [blood plasma]
   rate = Gut_Plasma
2. _J1: amount of chemical in gut [gut] <=> Amount in metallothionein [metallothionein]
   rate = AGut * Ka * Fabs - Gut_Plasma
3. _J2: amount of chemical in gut [gut] <=> Amount in feces [feces]
   rate = AGut * Ka * (1 - Fabs)
4. _J3: Amount in lungs [lung] <=> amount of chemical in plasma [blood plasma]
   rate = Lung_Plasma
5. _J4: Amount in lungs [lung] <=> Amount in metallothionein [metallothionein]
   rate = ALung * K_Inhalation_Uptake - Lung_Plasma
6. _J5: Amount in lungs [lung] <=> amount of chemical in gut [gut]
   rate = ALung * K_Lung_Intestine
7. _J6: amount of chemical in plasma [blood plasma] <=> Rest of the body [Rest of the body]
   rate = APlasma * K_Plasma_Others
8. _J7: amount of chemical in plasma [blood plasma] <=> Amount in red blood cells [red blood cells]
   rate = APlasma * K_Plasma_RBC
9. _J8: amount of chemical in plasma [blood plasma] <=> Amount in feces [feces]
   rate = APlasma * K_Plasma_Feces
10. _J9: amount of chemical in plasma [blood plasma] <=> amount of chemical in liver [liver]
   rate = APlasma * K_Plasma_Liver
11. _J10: Amount in red blood cells [red blood cells] <=> Amount in metallothionein [metallothionein]
   rate = ARBC * K_RBC_Metallothionein
12. _J11: Amount in metallothionein [metallothionein] <=> amount of chemical in kidney [kidney]
   rate = AMetallothionein * K_Metallothionein_Kidney
13. _J12: Amount in metallothionein [metallothionein] <=> Amount in urine [urine]
   rate = AMetallothionein * (1 - K_Metallothionein_Kidney)
14. _J13: amount of chemical in liver [liver] <=> amount of chemical in plasma [blood plasma]
   rate = ALiver * K_Liver_Plasma
15. _J14: amount of chemical in liver [liver] <=> Amount in metallothionein [metallothionein]
   rate = ALiver * K_Liver_Metallothionein
16. _J15: amount of chemical in liver [liver] <=> Amount in feces [feces]
   rate = ALiver * K_Liver_Feces
17. _J16: amount of chemical in kidney [kidney] <=> amount of chemical in plasma [blood plasma]
   rate = AKidney * K_Kidney_Plasma
18. _J17: amount of chemical in kidney [kidney] <=> Amount in urine [urine]
   rate = AKidney * K_Kidney_Urine
19. _J18: Rest of the body [Rest of the body] <=> amount of chemical in plasma [blood plasma]
   rate = AOthers * K_Others_Plasma

Rules and equations
- Metallothionein = VMetallothionein
- Liver = VLiver
- Kidney = VKidney
- Feces = VFeces
- Urine = VUrine
- Gut = VGut
- Lung = VLung
- Plasma = VPlasma
- RBC = VRBC
- Others = VOthers
- VMetallothionein = 1
- VLiver = VLiverc * BW
- VKidney = VKidneyc * BW
- VFeces = 1
- VUrine = 1
- VGut = VGutc * BW
- VLung = VLungc * BW
- VBlood = VBloodc * BW
- VPlasma = VBlood * (1 - HCT)
- VRBC = VBlood * HCT
- VOthers = BW * (1 - VLiverc - VKidneyc - VGutc - VLungc - VBloodc)
- Uptake = AGut * Ka * Fabs + ALung * K_Inhalation_Uptake
- Uptake_Metallothionein = F_Uptake_Metallothionein * Uptake
- Gut_Plasma_NoLimit = (1 - F_Uptake_Metallothionein) * AGut * Ka * Fabs
- Gut_Plasma_Limit = AGut * Ka * Fabs + ALung * K_Lung_Intestine * Fabs - Max_Metallothionein * AGut * Ka * Fabs / Uptake
- Gut_Plasma = {Gut_Plasma_NoLimit if Uptake_Metallothionein < Max_Metallothionein; otherwise Gut_Plasma_Limit}
- Lung_Plasma_NoLimit = (1 - F_Uptake_Metallothionein) * ALung * K_Inhalation_Uptake
- Lung_Plasma_Limit = ALung * K_Inhalation_Uptake - Max_Metallothionein * ALung * K_Inhalation_Uptake / Uptake
- Lung_Plasma = {Lung_Plasma_NoLimit if Uptake_Metallothionein < Max_Metallothionein; otherwise Lung_Plasma_Limit}

Parameters
Age (age) = 18 31557600*second; BW (body weight) = 70 10^3 gram; HCT (Hematocrit) = 0.425 dimensionless; VBloodc (Volume of blood as fraction of bodyweight) = 0.076 litre 10^3 gram^-1; VLiverc (Volume of liver as fraction of bodyweight) = 0.025 litre 10^3 gram^-1; VKidneyc (Volume of kidney as fraction of bodyweight) = 0.004 litre 10^3 gram^-1; VGutc (Volume of gut as fraction of bodyweight) = 0.0182 litre 10^3 gram^-1; VLungc (Volume of lung as fraction of bodyweight) = 0.0068 litre 10^3 gram^-1; Fabs (Fraction absorbed in intestine) = 0.048 dimensionless; Ka (Transfer from intestine to total uptake) = 0.05 86400*second^-1; K_Inhalation_Uptake (Transfer from lung to total intake) = 0.05 86400*second^-1; K_Lung_Intestine (Rate of absorption from Lung to intestine) = 0.005 86400*second^-1
F_Uptake_Metallothionein (Fraction of uptake pool transferred to metallothionein) = 0.25 dimensionless; Max_Metallothionein (Maximal dose in metallothionein added daily) = 1 10^-6 gram 86400*second^-1; K_Plasma_Others (Transfer from plasma to the rest of the body) = 0.44 86400*second^-1; K_Others_Plasma (Transfer from rest of the body to plasma) = 0.00014 86400*second^-1; K_Plasma_Feces (Transfer from plasma to feces) = 0.27 86400*second^-1; K_Plasma_Liver (Transfer from plasma to liver) = 0.25 86400*second^-1; K_Liver_Plasma (Transfer from liver to plasma) = 3e-05 86400*second^-1; K_Liver_Metallothionein (Transfer from liver to metallothionein) = 0.00016 86400*second^-1; K_Liver_Feces (Transfer from liver to feces) = 5e-05 86400*second^-1; K_RBC_Metallothionein (Transfer from reb blood cells to metallothionein) = 0.012 86400*second^-1; K_Kidney_Plasma (Transfer from kidney to plasma) = 1e-05 86400*second^-1; Increase_Cd_Urine (Temporal factor increasing Cd elimination in urine) = 1.1e-06 86400*second^-1
K_Plasma_RBC (Transfer from plasma to red blood cells) = 0.04 86400*second^-1; K_Metallothionein_Kidney (Transfer from metallothionein to kidney) = 0.95 86400*second^-1; K_Kidney_Urine (Transfer from kidney to urine) = 0.00014 86400*second^-1

This is Cd_non_lifetime (SBML model, repository fair-pbk/pbk-cd).

Organism: Mammalia